NUPR1: pathway-derived functional interactions
Reactome functional interaction network. Organism: Homo sapiens.

NUPR1 is acted on by [expression control] EP300, STAT1.